Organism: Drosophila melanogaster

Receptors in cell-cell communication lists:
- [this ligand] (Protein borderless): listed by FlyPhoneDB2; other; high rank; annotation

Ligand: bdl
Protein name: Protein borderless